MNXR155532: Diacylglycerol acylhydrolase (18:1(9Z)/18:3(9Z,12Z,15Z))

Reaction: 1,2-Diacyl-sn-glycerol(18:1(9Z)/18:3(9Z,12Z,15Z)) (MNXM1091546) + H2O (WATER) = (9Z,12Z,15Z)-octadecatrienoate (MNXM1108303) + 1-monoacylglycerol (18:1(9Z)) (MNXM147360)
Not balanced or not checked.
Compounds:
- 1,2-Diacyl-sn-glycerol(18:1(9Z)/18:3(9Z,12Z,15Z)) (MNXM1091546; biggM:12dgr1819Z183n3)
- H2O (WATER; mnx:WATER), H2O, charge 0, SMILES [H]O[H]
- (9Z,12Z,15Z)-octadecatrienoate (MNXM1108303; chebi:32387), C18H29O2, charge -1, SMILES CC/C=C\C/C=C\C/C=C\CCCCCCCC(=O)[O-]
- 1-monoacylglycerol (18:1(9Z)) (MNXM147360; biggM:mag1819Z)

The same reaction in each source database:
- BiGG DAGAH_OLE_ALNA_c (Diacylglycerol acylhydrolase (18:1(9Z)/18:3(9Z,12Z,15Z))): H+ + Alpha-Linolenic acid, C18:3, n-3 + 1-monoacylglycerol (18:1(9Z)) = H2O H2O + 1,2-Diacyl-sn-glycerol(18:1(9Z)/18:3(9Z,12Z,15Z))
